2'-Phospho-cyclic ADP-ribose (cpd31315) in ModelSEED biochemistry

formula C15H18N5O16P3, charge -4, mass 621.0274

Synonyms: cADPRP

KEGG C20742; ChEBI 75970

Formed in:
- NADP <=> H+ + Nicotinamide + 2'-Phospho-cyclic ADP-ribose (rxn40379)
- NAADP => H+ + Niacin + 2'-Phospho-cyclic ADP-ribose (rxn40380)